Proposed role of TGFB1 signaling in HASM cell shortening and hyperresponsiveness
TGF-β1 Evokes Human Airway Smooth Muscle Cell Shortening and Hyperresponsiveness via Smad3. Christie A. Ojiaku, et al. Am J Respir Cell Mol Biol. 2018 May;58(5):575-584. PMC5946330, F7

Proposed role of TGF-β1 signaling in HASM cell shortening and hyperresponsiveness. After activated TGF-β1 binding to TβR-I/II, TβR-I kinase activity induces the phosphorylation of Smad2/3. After association with Smad4, the phosphorylated Smad2/3 complex translocates to the nucleus to mediate gene expression. Through a Smad3-dependent pathway, TGF-β1 augments HASM cell MLC phosphorylation and hyperresponsiveness to multiple agonists. Additionally, TGF-β1 exerts these effects through a ROCK-dependent, RhoA-independent pathway. However, further details regarding the mechanism by which Smad3 may induce ROCK, MLC phosphorylation, and hyperresponsiveness in HASM cells remain unclear. The dotted lines represent potential mechanisms regulating TGF-β1–induced HASM cell shortening and hyperresponsiveness. The figure is modified from a previously published image (). Ca2+ = intracellular calcium; Ca2+/CaMKII = calcium/calmodulin-dependent kinase II; GPCR = G protein–coupled receptor; MLCK = myosin light light-chain kinase; MLCP = myosin light-chain phosphatase; SR = sarcoplasmic reticulum.

Candidate Homo sapiens genes, from OCR of the figure and alias matching: SMAD3, SMAD2, RHOA, SMAD4, C2
